Relations of Homo sapiens RNF212B in Comparative Toxicogenomics Database, through Pathway Commons

RNF212B is affected by Aflatoxin B2 alpha [PMID 30157460]; S-(1,2-dichlorovinyl)-L-cysteine [PMID 35811015]; benzo[a]pyrene [PMID 30157460]; benzo[e]pyrene [PMID 30157460]; iron dichloride [PMID 35984750]; lipopolysaccharide [PMID 35811015]; methapyrilene [PMID 30157460].